hinokiresinol biosynthesis

Organisms with evidence: Asparagus officinalis
Source: MetaCyc

Steps:
1. 4-coumaryl alcohol + (E)-4-coumaroyl-CoA => 4-coumaryl-4-coumarate + coenzyme A (EC 2.3.1.-; RXN-16366)
   enzyme: coumarate acyltransferase, gene not recorded
2. 4-coumaryl-4-coumarate => (7S)-cis-hinokiresinol + CO2 (RXN-16367)
   enzyme: (Z)-hinokiresinol synthase [Asparagus officinalis], encoded by HSAβ (A9CQD5) + HSAα (A9CQD3)
3. 4-coumaryl-4-coumarate => (7S)-trans-hinokiresinol + CO2 (RXN-16368)
   enzyme: (E)-hinokiresinol synthase [Asparagus officinalis], encoded by HSAα (A9CQD3), HSAβ (A9CQD5)
   enzyme: (E)-hinokiresinol synthase, gene not recorded
   follows step 1
4. 4-coumaryl-4-coumarate => (7R)-trans-hinokiresinol + CO2 (RXN-16372)
   enzyme: (E)-hinokiresinol synthase [Asparagus officinalis], encoded by HSAβ (A9CQD5), HSAα (A9CQD3)
   follows step 1

Genes (2): HSAβ, HSAα

Identifier: PWY-7632
Pathway class: Norlignan Biosynthesis
Linked pathways: (7R)-trans-hinokiresinol -> minor product; (7S)-trans-hinokiresinol -> major product; 4-coumaryl alcohol -> phenylpropanoid biosynthesis; (E)-4-coumaroyl-CoA -> phenylpropanoid biosynthesis
Expected taxonomic range: Spermatophyta
Expected taxonomic range: Spermatophyta
